RNA-binding protein 42
KEGG ortholog K25079
Symbol: RBM42

Functional classification:
KEGG Orthology (KO) > Brite Hierarchies > Protein families: signaling and cellular processes > Domain-containing proteins not elsewhere classified
Domain-containing proteins not elsewhere classified > Other domain-containing proteins > RRM domain-containing proteins

Genes in model organisms:
Homo sapiens (human): RBM42
Mus musculus (house mouse): Rbm42
Drosophila melanogaster (fruit fly): CG2931
Caenorhabditis elegans (nematode): rbm-42
Arabidopsis thaliana (thale cress): AT3G04500
Rattus norvegicus (rat): Rbm42
Danio rerio (zebrafish): rbm42
Schizosaccharomyces pombe (fission yeast): SPOM_SPAC22E12.02
Oryza sativa japonica (Japanese rice): 4346363

Cross-references:
COG: COG0724

References:
Fukuda T et al. hnRNP K interacts with RNA binding motif protein 42 and functions in the maintenance of cellular ATP level during stress conditions. Genes Cells 14:113-28 (2009) PMID:19170760
